Psma5 (MGI:MGI:1347009)
Organism: Mus musculus
Type: Gene Ontology causal activity model

Other statements:
- Psma5 (part of proteasome core complex) [direct assay: PMID 20498273]